A drug

[Properties]
Formula: C15H23NO
Exact mass: 233.1780
Mol weight: 233.35

[Efficacy]
Analgesic, Opoioid receptor agonist/antagonist

[Targets]
OPRM1

[Pathways of the targets]
Neuroactive ligand-receptor interaction (hsa04080)

[Interactions]
Drug interaction

[Class]
Analgesic
DG01984  Opioid analgesics
DG01587  Opioid receptor agonist/antagonist

Name of this drug: Meptazinol (INN)
KEGG drug D08182

[Classification]
Anatomical Therapeutic Chemical (ATC) classification > N NERVOUS SYSTEM > N02 ANALGESICS > N02A OPIOIDS > N02AX Other opioids > N02AX05 Meptazinol
Drug groups > Analgesic > DG01984  Opioid analgesics > DG00825  Meptazinol
Drug groups > Analgesic > DG01587  Opioid receptor agonist/antagonist > DG00825  Meptazinol
Target-based classification of drugs > G Protein-coupled receptors > Rhodopsin family > Opioid > OPRM1

[Comment]
ATC code: N02AX05
Chemical structure group: DG00825

[Cross-references]
CAS: 54340-58-8
PubChem: 96024872
LigandBox: D08182
NIKKAJI: J12.372B
